Category: Mitochondrion nucleoid
Organism: Homo sapiens
Source: UniProt keyword, keyword

Members (21):
1. ATAD3A, CLPX, DDX28, DHX30, ELAC2, FASTKD2, FASTKD5, HSD17B10, MPG, MTERF2, MTNAP1, POLG, POLG2, SHMT2, SSBP1, SUPV3L1, TEFM, TFAM, TRMT10C, TWNK, UQCC2